Text mining of the figure suggests these Homo sapiens genes: KITLG, RBX1, COPS8

Caption: Auxin Regulates the Ubiquitination of Target Proteins, Marking Them for Degradation by the 26S Proteasome.Key components of this pathway are shown. Target proteins are recruited to the E3 SCF ligase by the F-box protein. Auxin-regulated modification of targets, which include the Aux/IAA proteins, is likely to be required before recognition by the F-box protein. Ubiquitin (Ub) is activated (via an E1 enzyme) and conjugated to the target (via E2–E3 interaction), a process that is reiterated to form a polyubiquitin chain. The ubiquitination activity of the SCF is enhanced by modification of the cullin subunit with the ubiquitin-like protein RUB1. RUB1 is activated by AXR1/ECR1, an E1-like enzyme. The COP9 signalosome regulates the deconjugation of RUB1 (dotted arrow) and possibly other processes relating to the efficient degradation of SCF targets.
Paper: Ubiquitination and Auxin Signaling. Stefan Kepinski, et al. Plant Cell. 2002;14(Suppl):s81-s95. PMC151249, Figure 1
Pathway figure: Auxin Regulates the Ubiquitination of Target Proteins, Marking Them for Degradation by the 26S Proteasome.Key components of this pathway are shown
